EC 4.3.1.12, ornithine cyclodeaminase (SABIO-RK enzyme)
Other names: L-ornithine ammonia-lyase (cyclizing; L-proline-forming); ornithine cyclase; ornithine cyclase (deaminating); L-ornithine ammonia-lyase (cyclizing)
Class: Lyases > Carbon-nitrogen lyases > Ammonia-lyases

Reactions measured:
- L-Ornithine <-> L-Proline + NH3